A KEGG organism pathway
Organism: Homo sapiens (human) (Eukaryotes > Animals > Mammals > Primates)

## Interactions and regulation
  3',5'-Cyclic AMP activates RAPGEF2 and PRKACA/PRKACB/PRKACG.
  RAPGEF2 activates RRAS2 group (RRAS2, MRAS, HRAS, KRAS, NRAS, RRAS).
  RRAS2 group activates BRAF, RAF1 and ARAF.
  RRAS2 group is linked to MAP3K1 (relation type not given).
  ARAF activates MAP2K1 and MAP2K2 by phosphorylation.
  MAP2K2 phosphorylates MAPK1/MAPK3.
  MAPK1/MAPK3 binds LAMTOR3.
  MAPK1/MAPK3 phosphorylates MAPT, STMN1, PLA2G4B group (PLA2G4B, PLA2G4E, PLA2G4F, PLA2G4D, PLA2G4A, PLA2G4C, JMJD7-PLA2G4B), MKNK2/MKNK1, RPS6KA6 group (RPS6KA6, RPS6KA1, RPS6KA2, RPS6KA3), ELK1, ELK4 and the complex of MYC + MAX.
  LAMTOR3 binds MAP2K1 and MAP2K2.
  MAP2K1 phosphorylates MAPK1/MAPK3.
  RPS6KA6 group phosphorylates ATF4.
  MKNK2/MKNK1 phosphorylates ATF4.
  RAF1 phosphorylates MAP2K1 and MAP2K2.
  BRAF phosphorylates MAP2K1 and MAP2K2.
  MAP3K1 phosphorylates CHUK/IKBKB/IKBKG, MAP2K4, MAP2K1 and MAP2K2.
  CHUK/IKBKB/IKBKG acts indirectly on NFKB1 group (NFKB1, NFKB2, RELA, RELB).
  MAP2K4 binds MAPK8IP3, CRK/CRKL, FLNA and ARRB1/ARRB2.
  MAP2K4 phosphorylates MAPK8/MAPK9/MAPK10.
  MAPK8IP3 binds MAP3K1.
  MAPK8/MAPK9/MAPK10 binds MAPK8IP3 and CRK/CRKL.
  MAPK8/MAPK9/MAPK10 phosphorylates FOS/JUN, JUND, ELK1 and TP53.
  MAPK8/MAPK9/MAPK10 inhibits NFATC1 and NFATC3 by phosphorylation.
  PRKACA/PRKACB/PRKACG phosphorylates RAP1A/RAP1B.
  RAP1A/RAP1B activates BRAF.
  Diacylglycerol activates PRKCA/PRKCB/PRKCG and PRKACA/PRKACB/PRKACG.
  PRKCA/PRKCB/PRKCG phosphorylates RRAS2 group and RAF1.
  CACNG3 group (CACNG3, CACNG2, CACNG5, CACNG4, CACNA2D3, CACNG8, CACNG7, CACNG6, CACNA1A, CACNA1B, CACNA1C, CACNA1D, CACNA1E, CACNA1F, CACNA1S, CACNA2D1, CACNB1, CACNB2, CACNB3, CACNB4, CACNG1, CACNA1I, CACNA1H, CACNA1G, CACNA2D2, CACNA2D4) is linked to RASGRF1/RASGRF2 and RASGRP1 group (RASGRP1, RASGRP2, RASGRP4, RASGRP3) via Calcium cation.
  RASGRP1 group activates RRAS2 group.
  RASGRF1/RASGRF2 activates RRAS2 group.
  CSF1 group (CSF1, EFNA1, EFNA2, EFNA3, EFNA4, EFNA5, EGF, EREG, FGF1, FGF2, FGF3, FGF4, FGF5, FGF6, FGF7, FGF8, FGF9, FGF10, VEGFD, FLT3LG, FGF20, FGF21, GDNF, FGF22, ANGPT1, ANGPT2, HGF, IGF1, IGF2, INS, AREG, KITLG, NGF, NRTN, NTF3, NTF4, ANGPT4, PDGFA, PDGFB, PGF, PDGFC, PSPN, BDNF, TGFA, VEGFA, VEGFB, VEGFC, PDGFD, FGF23, FGF18, FGF17, FGF16, ARTN, FGF19, EFNA4-EFNA3) activates CSF1R group (CSF1R, EGFR, EPHA2, ERBB2, ERBB3, ERBB4, FGFR1, FGFR3, FGFR2, FGFR4, FLT1, FLT3, FLT4, IGF1R, INSR, KDR, KIT, MET, NGFR, NTRK1, NTRK2, PDGFRA, PDGFRB, RET, TEK).
  GNA12/GNG12 activates RASA2.
  RASA2 inhibits RRAS2 group.
  SOS1/SOS2 binds GRB2.
  SOS1/SOS2 activates RRAS2 group.
  GRB2 binds CSF1R group.
  NF1 inhibits RRAS2 group.
  RASA1 inhibits RRAS2 group.
  DUSP3 group (DUSP3, PTPN7, PTPRR, PTPN5) inhibits MAPK1/MAPK3 by dephosphorylation.
  DUSP10 group (DUSP10, DUSP1, DUSP2, DUSP4, DUSP5, DUSP6, DUSP7, DUSP8, DUSP9, DUSP16) inhibits MAPK1/MAPK3 by dephosphorylation.
  HSPA1A group (HSPA1A, HSPA1B, HSPA1L, HSPA6, HSPA8) inhibits MAPK8/MAPK9/MAPK10.
  PPP3CA group (PPP3CA, PPP3CB, PPP3CC, PPP3R1, PPP3R2) dephosphorylates NFATC1 and NFATC3.
  PEA15 inhibits MAPK1/MAPK3.
  The complex of SRF + ELK4 + ELK1 induces expression of FOS.
  SRF binds ELK1 and ELK4.
  RAC1 group (RAC1, RAC2, RAC3, CDC42) activates MAP3K1 and PAK1/PAK2.
  PAK1/PAK2 phosphorylates MAP3K2/MAP3K3.
  MAP4K4 phosphorylates MAP3K1.
  MAP4K3 phosphorylates MAP3K1.
  MAP3K8 phosphorylates MAP3K14, CHUK/IKBKB/IKBKG, MAP2K1 and MAP2K2.
  MAP3K14 acts indirectly on NFKB1 group.
  MAP3K14 phosphorylates CHUK/IKBKB/IKBKG.
  MAPK8IP2/MAPK8IP1 binds MAPK8/MAPK9/MAPK10, MAP2K7, MAP3K11 and MAP4K1.
  MAP4K1 phosphorylates MAP3K11.
  MAP3K11 binds MAPK8IP3.
  MAP3K11 phosphorylates MAP2K7.
  MAP2K7 binds MAPK8IP3.
  MAP2K7 phosphorylates MAPK8/MAPK9/MAPK10.
  MECOM inhibits MAPK8/MAPK9/MAPK10.
  TNF activates TNFRSF1A.
  TNFRSF1A is linked to TRADD (relation type not given).
  TRADD activates TRAF2.
  TRADD indirectly activates CASP3.
  CASP3 activates STK3/STK4, PAK1/PAK2 and MAP3K1.
  TRAF2 activates MAP4K2, MAP3K5, MAP3K1 and TAB1.
  TAB1 activates MAP3K7.
  MAP3K7 phosphorylates MAP3K14, CHUK/IKBKB/IKBKG, MAP2K3, MAP2K6 and NLK.
  MAP2K6 phosphorylates MAPK14 group (MAPK14, MAPK11, MAPK13, MAPK12).
  MAPK14 group phosphorylates ATF2, ELK1, TP53, ELK4, DDIT3, MAX, MEF2C, MAPKAPK5, MAPKAPK3/MAPKAPK2, RPS6KA4/RPS6KA5 and CDC25B.
  RPS6KA4/RPS6KA5 phosphorylates ATF4.
  MAPKAPK3/MAPKAPK2 phosphorylates HSPB1 and ATF4.
  MAPKAPK5 phosphorylates HSPB1.
  MAP2K3 phosphorylates MAPK14 group.
  MAP3K5 phosphorylates MAP2K3 and MAP2K6.
  IL1A/IL1B activates IL1R1/IL1RAP.
  IL1R1/IL1RAP activates MYD88.
  MYD88 activates IRAK1/IRAK4.
  IRAK1/IRAK4 indirectly activates TRAF6.
  TRAF6 binds TAB1.
  FASLG activates FAS.
  FAS activates DAXX.
  DAXX activates MAP3K5.
  TGFB1/TGFB2/TGFB3 activates TGFBR1/TGFBR2.
  TGFBR1/TGFBR2 activates DAXX.
  MAP3K12/MAP3K13 phosphorylates MAP2K7.
  MAP3K9/MAP3K10/MAP3K21 phosphorylates MAP2K7.
  MAP3K20 phosphorylates MAP2K7.
  MAP3K6 phosphorylates MAP2K3 and MAP2K6.
  AKT3/AKT1/AKT2 inhibits MAP3K5 and MAP2K4 by phosphorylation.
  PPM1A inhibits MAP2K3, MAP2K6, MAP2K7 and MAP2K4 by dephosphorylation.
  DUSP3 group inhibits MAPK8/MAPK9/MAPK10 and MAPK14 group by dephosphorylation.
  DUSP2 group (DUSP10, DUSP2, DUSP4, DUSP5, DUSP7, DUSP8, DUSP9, DUSP16) inhibits MAPK8/MAPK9/MAPK10 and MAPK14 group by dephosphorylation.
  Lipopolysaccharide activates CD14.
  CD14 acts indirectly on TAB1.
  GADD45G/GADD45A/GADD45B activates MAP3K4.
  MAP3K4 activates MAP2K3 and MAP2K6 by phosphorylation.
  TAB2 binds TRAF6.
  TAB2 activates MAP3K7.
  ECSIT binds TRAF6.
  TAOK3/TAOK1/TAOK2 activates MAP2K3 and MAP2K6 by phosphorylation.
  PPM1B inhibits MAP3K7 by dephosphorylation.
  PPP5C inhibits MAP3K5 by dephosphorylation.
  MAP2K5 phosphorylates MAPK7.
  MAPK7 phosphorylates NR4A1.

## Genes
  AKT3 (10000): AKT serine/threonine kinase 3 [K04456; EC 2.7.11.1]
  PLA2G4B (100137049): phospholipase A2 group IVB [K16342; EC 3.1.1.4]
  RASGRP1 (10125): RAS guanyl releasing protein 1 [K04350]
  RASGRP2 (10235): RAS guanyl releasing protein 2 [K12361]
  CACNG3 (10368): calcium voltage-gated channel auxiliary subunit gamma 3 [K04868]
  CACNG2 (10369): calcium voltage-gated channel auxiliary subunit gamma 2 [K04867]
  TAB1 (10454): TGF-beta activated kinase 1 (MAP3K7) binding protein 1 [K04403]
  MAP3K2 (10746): mitogen-activated protein kinase kinase kinase 2 [K04420; EC 2.7.11.25]
  GADD45G (10912): growth arrest and DNA damage inducible gamma [K04402]
  MAP4K1 (11184): mitogen-activated protein kinase kinase kinase kinase 1 [K04408; EC 2.7.11.1]
  DUSP10 (11221): dual specificity phosphatase 10 [K04459, K20216; EC 3.1.3.16, 3.1.3.48, 3.1.3.16, 3.1.3.48]
  CHUK (1147): component of inhibitor of nuclear factor kappa B kinase complex [K04467; EC 2.7.11.10]
  RASGRP4 (115727): RAS guanyl releasing protein 4 [K12363]
  PLA2G4E (123745): phospholipase A2 group IVE [K16342; EC 3.1.1.4]
  EFNA4-EFNA3 (125467750): EFNA4-EFNA3 readthrough [K05462]
  MAP3K8 (1326): mitogen-activated protein kinase kinase kinase 8 [K04415; EC 2.7.11.25]
  ATF2 (1386): activating transcription factor 2 [K04450]
  CRK (1398): CRK proto-oncogene, adaptor protein [K04438]
  CRKL (1399): CRK like proto-oncogene, adaptor protein [K04438]
  MAPK14 (1432): mitogen-activated protein kinase 14 [K04441; EC 2.7.11.24]
  CSF1 (1435): colony stimulating factor 1 [K05453]
  CSF1R (1436): colony stimulating factor 1 receptor [K05090; EC 2.7.10.1]
  DAXX (1616): death domain associated protein [K02308]
  GADD45A (1647): growth arrest and DNA damage inducible alpha [K04402]
  DDIT3 (1649): DNA damage inducible transcript 3 [K04452]
  DUSP1 (1843): dual specificity phosphatase 1 [K04459, K21278; EC 3.1.3.16, 3.1.3.48, 3.1.3.16, 3.1.3.48]
  DUSP2 (1844): dual specificity phosphatase 2 [K04459; EC 3.1.3.16, 3.1.3.48]
  DUSP3 (1845): dual specificity phosphatase 3 [K04459, K17614; EC 3.1.3.16, 3.1.3.48, 3.1.3.16, 3.1.3.48]
  DUSP4 (1846): dual specificity phosphatase 4 [K04459; EC 3.1.3.16, 3.1.3.48]
  DUSP5 (1847): dual specificity phosphatase 5 [K04459; EC 3.1.3.16, 3.1.3.48]
  DUSP6 (1848): dual specificity phosphatase 6 [K04459, K21946; EC 3.1.3.16, 3.1.3.48, 3.1.3.16, 3.1.3.48]
  DUSP7 (1849): dual specificity phosphatase 7 [K04459; EC 3.1.3.16, 3.1.3.48]
  DUSP8 (1850): dual specificity phosphatase 8 [K04459; EC 3.1.3.16, 3.1.3.48]
  DUSP9 (1852): dual specificity phosphatase 9 [K04459, K18498; EC 3.1.3.16, 3.1.3.48, 3.1.3.16, 3.1.3.48]
  EFNA1 (1942): ephrin A1 [K05462]
  EFNA2 (1943): ephrin A2 [K05462]
  EFNA3 (1944): ephrin A3 [K05462]
  EFNA4 (1945): ephrin A4 [K05462]
  EFNA5 (1946): ephrin A5 [K05462]
  EGF (1950): epidermal growth factor [K04357]
  EGFR (1956): epidermal growth factor receptor [K04361; EC 2.7.10.1]
  EPHA2 (1969): EPH receptor A2 [K05103; EC 2.7.10.1]
  ELK1 (2002): ETS transcription factor ELK1 [K04375]
  ELK4 (2005): ETS transcription factor ELK4 [K04376]
  ERBB2 (2064): erb-b2 receptor tyrosine kinase 2 [K05083; EC 2.7.10.1]
  ERBB3 (2065): erb-b2 receptor tyrosine kinase 3 [K05084; EC 2.7.10.1]
  ERBB4 (2066): erb-b2 receptor tyrosine kinase 4 [K05085; EC 2.7.10.1]
  EREG (2069): epiregulin [K09784]
  AKT1 (207): AKT serine/threonine kinase 1 [K04456; EC 2.7.11.1]
  AKT2 (208): AKT serine/threonine kinase 2 [K04456; EC 2.7.11.1]
  MECOM (2122): MDS1 and EVI1 complex locus [K04462; EC 2.1.1.367]
  FGF1 (2246): fibroblast growth factor 1 [K04358, K18496]
  FGF2 (2247): fibroblast growth factor 2 [K04358, K18497]
  FGF3 (2248): fibroblast growth factor 3 [K04358]
  FGF4 (2249): fibroblast growth factor 4 [K04358]
  FGF5 (2250): fibroblast growth factor 5 [K04358]
  FGF6 (2251): fibroblast growth factor 6 [K04358]
  FGF7 (2252): fibroblast growth factor 7 [K04358]
  FGF8 (2253): fibroblast growth factor 8 [K04358]
  FGF9 (2254): fibroblast growth factor 9 [K04358]
  FGF10 (2255): fibroblast growth factor 10 [K04358]
  FGFR1 (2260): fibroblast growth factor receptor 1 [K04362; EC 2.7.10.1]
  FGFR3 (2261): fibroblast growth factor receptor 3 [K05094; EC 2.7.10.1]
  FGFR2 (2263): fibroblast growth factor receptor 2 [K05093; EC 2.7.10.1]
  FGFR4 (2264): fibroblast growth factor receptor 4 [K05095; EC 2.7.10.1]
  VEGFD (2277): vascular endothelial growth factor D [K05449]
  RRAS2 (22800): RAS related 2 [K07830]
  MRAS (22808): muscle RAS oncogene homolog [K07831]
  TAB2 (23118): TGF-beta activated kinase 1 (MAP3K7) binding protein 2 [K04404]
  FLNA (2316): filamin A [K04437]
  MAPK8IP3 (23162): mitogen-activated protein kinase 8 interacting protein 3 [K04436]
  FLT1 (2321): fms related receptor tyrosine kinase 1 [K05096; EC 2.7.10.1]
  FLT3 (2322): fms related receptor tyrosine kinase 3 [K05092; EC 2.7.10.1]
  FLT3LG (2323): fms related receptor tyrosine kinase 3 ligand [K05454]
  FLT4 (2324): fms related receptor tyrosine kinase 4 [K05097; EC 2.7.10.1]
  FOS (2353): Fos proto-oncogene, AP-1 transcription factor subunit [K04379]
  MAPK8IP2 (23542): mitogen-activated protein kinase 8 interacting protein 2 [K04435]
  PLA2G4F (255189): phospholipase A2 group IVF [K16342; EC 3.1.1.4]
  RASGRP3 (25780): RAS guanyl releasing protein 3 [K12362]
  FGF20 (26281): fibroblast growth factor 20 [K04358]
  FGF21 (26291): fibroblast growth factor 21 [K04358, K22429]
  GDNF (2668): glial cell derived neurotrophic factor [K05452]
  FGF22 (27006): fibroblast growth factor 22 [K04358]
  CACNG5 (27091): calcium voltage-gated channel auxiliary subunit gamma 5 [K04870]
  CACNG4 (27092): calcium voltage-gated channel auxiliary subunit gamma 4 [K04869]
  RPS6KA6 (27330): ribosomal protein S6 kinase A6 [K04373; EC 2.7.11.1]
  GNA12 (2768): G protein subunit alpha 12 [K04346]
  PLA2G4D (283748): phospholipase A2 group IVD [K16342; EC 3.1.1.4]
  ANGPT1 (284): angiopoietin 1 [K05465]
  ANGPT2 (285): angiopoietin 2 [K05466]
  MKNK2 (2872): MAPK interacting serine/threonine kinase 2 [K04372; EC 2.7.11.1]
  GRB2 (2885): growth factor receptor bound protein 2 [K04364]
  HGF (3082): hepatocyte growth factor [K05460]
  NR4A1 (3164): nuclear receptor subfamily 4 group A member 1 [K04465]
  HRAS (3265): HRas proto-oncogene, GTPase [K02833]
  HSPA1A (3303): heat shock protein family A (Hsp70) member 1A [K03283]
  HSPA1B (3304): heat shock protein family A (Hsp70) member 1B [K03283]
  HSPA1L (3305): heat shock protein family A (Hsp70) member 1 like [K03283]
  HSPA6 (3310): heat shock protein family A (Hsp70) member 6 [K03283]
  HSPA8 (3312): heat shock protein family A (Hsp70) member 8 [K03283]
  HSPB1 (3315): heat shock protein family B (small) member 1 [K04455]
  IGF1 (3479): insulin like growth factor 1 [K05459]
  IGF1R (3480): insulin like growth factor 1 receptor [K05087; EC 2.7.10.1]
  IGF2 (3481): insulin like growth factor 2 [K13769]
  FAS (355): Fas cell surface death receptor [K04390]
  IKBKB (3551): inhibitor of nuclear factor kappa B kinase subunit beta [K07209; EC 2.7.11.10]
  IL1A (3552): interleukin 1 alpha [K04383]
  IL1B (3553): interleukin 1 beta [K04519]
  IL1R1 (3554): interleukin 1 receptor type 1 [K04386]
  IL1RAP (3556): interleukin 1 receptor accessory protein [K04723]
  FASLG (356): Fas ligand [K04389]
  INS (3630): insulin [K04526]
  INSR (3643): insulin receptor [K04527; EC 2.7.10.1]
  IRAK1 (3654): interleukin 1 receptor associated kinase 1 [K04730; EC 2.7.11.1]
  ARAF (369): A-Raf proto-oncogene, serine/threonine kinase [K08845; EC 2.7.11.1]
  JUN (3725): Jun proto-oncogene, AP-1 transcription factor subunit [K04448]
  JUND (3727): JunD proto-oncogene, AP-1 transcription factor subunit [K04449]
  AREG (374): amphiregulin [K09782]
  KDR (3791): kinase insert domain receptor [K05098; EC 2.7.10.1]
  KIT (3815): KIT proto-oncogene, receptor tyrosine kinase [K05091; EC 2.7.10.1]
  KRAS (3845): KRAS proto-oncogene, GTPase [K07827]
  STMN1 (3925): stathmin 1 [K04381]
  ARRB1 (408): arrestin beta 1 [K04439]
  ARRB2 (409): arrestin beta 2 [K04439]
  MAPT (4137): microtubule associated protein tau [K04380]
  MAX (4149): MYC associated factor X [K04453]
  MEF2C (4208): myocyte enhancer factor 2C [K04454]
  MAP3K1 (4214): mitogen-activated protein kinase kinase kinase 1 [K04416; EC 2.7.11.25]
  MAP3K3 (4215): mitogen-activated protein kinase kinase kinase 3 [K04421; EC 2.7.11.25]
  MAP3K4 (4216): mitogen-activated protein kinase kinase kinase 4 [K04428; EC 2.7.11.25]
  MAP3K5 (4217): mitogen-activated protein kinase kinase kinase 5 [K04426; EC 2.7.11.25]
  MET (4233): MET proto-oncogene, receptor tyrosine kinase [K05099; EC 2.7.10.1]
  KITLG (4254): KIT ligand [K05461]
  MAP3K9 (4293): mitogen-activated protein kinase kinase kinase 9 [K04417; EC 2.7.11.25]
  MAP3K10 (4294): mitogen-activated protein kinase kinase kinase 10 [K04418; EC 2.7.11.25]
  MAP3K11 (4296): mitogen-activated protein kinase kinase kinase 11 [K04419; EC 2.7.11.25]
  MYC (4609): MYC proto-oncogene, bHLH transcription factor [K04377]
  MYD88 (4615): MYD88 innate immune signal transduction adaptor [K04729]
  GADD45B (4616): growth arrest and DNA damage inducible beta [K04402]
  ATF4 (468): activating transcription factor 4 [K04374]
  NF1 (4763): neurofibromin 1 [K08052]
  NFATC1 (4772): nuclear factor of activated T cells 1 [K04446]
  NFATC3 (4775): nuclear factor of activated T cells 3 [K04446, K17333]
  NFKB1 (4790): nuclear factor kappa B subunit 1 [K02580]
  NFKB2 (4791): nuclear factor kappa B subunit 2 [K04469]
  NGF (4803): nerve growth factor [K02582]
  NGFR (4804): nerve growth factor receptor [K02583]
  NRAS (4893): NRAS proto-oncogene, GTPase [K07828]
  NRTN (4902): neurturin [K25414]
  NTF3 (4908): neurotrophin 3 [K04356]
  NTF4 (4909): neurotrophin 4 [K12457]
  NTRK1 (4914): neurotrophic receptor tyrosine kinase 1 [K03176; EC 2.7.10.1]
  NTRK2 (4915): neurotrophic receptor tyrosine kinase 2 [K04360; EC 2.7.10.1]
  PAK1 (5058): p21 (RAC1) activated kinase 1 [K04409; EC 2.7.11.1]
  PAK2 (5062): p21 (RAC1) activated kinase 2 [K04410; EC 2.7.11.1]
  IRAK4 (51135): interleukin 1 receptor associated kinase 4 [K04733; EC 2.7.11.1]
  ECSIT (51295): ECSIT signaling integrator [K04405]
  TAOK3 (51347): TAO kinase 3 [K04429; EC 2.7.11.1]
  ANGPT4 (51378): angiopoietin 4 [K05467]
  PDGFA (5154): platelet derived growth factor subunit A [K04359]
  PDGFB (5155): platelet derived growth factor subunit B [K04359, K17386]
  PDGFRA (5156): platelet derived growth factor receptor alpha [K04363; EC 2.7.10.1]
  PDGFRB (5159): platelet derived growth factor receptor beta [K05089; EC 2.7.10.1]
  NLK (51701): nemo like kinase [K04468; EC 2.7.11.24]
  MAP3K20 (51776): mitogen-activated protein kinase kinase kinase 20 [K04424; EC 2.7.11.25]
  PGF (5228): placental growth factor [K16859]
  PLA2G4A (5321): phospholipase A2 group IVA [K16342; EC 3.1.1.4]
  PPM1A (5494): protein phosphatase, Mg2+/Mn2+ dependent 1A [K04457; EC 3.1.3.16]
  PPM1B (5495): protein phosphatase, Mg2+/Mn2+ dependent 1B [K04461; EC 3.1.3.16]
  PPP3CA (5530): protein phosphatase 3 catalytic subunit alpha [K04348; EC 3.1.3.16]
  PPP3CB (5532): protein phosphatase 3 catalytic subunit beta [K04348; EC 3.1.3.16]
  PPP3CC (5533): protein phosphatase 3 catalytic subunit gamma [K04348; EC 3.1.3.16]
  PPP3R1 (5534): protein phosphatase 3 regulatory subunit B, alpha [K06268]
  PPP3R2 (5535): protein phosphatase 3 regulatory subunit B, beta [K06268]
  PPP5C (5536): protein phosphatase 5 catalytic subunit [K04460; EC 3.1.3.16]
  PRKACA (5566): protein kinase cAMP-activated catalytic subunit alpha [K04345; EC 2.7.11.11]
  PRKACB (5567): protein kinase cAMP-activated catalytic subunit beta [K04345; EC 2.7.11.11]
  PRKACG (5568): protein kinase cAMP-activated catalytic subunit gamma [K04345; EC 2.7.11.11]
  PRKCA (5578): protein kinase C alpha [K02677; EC 2.7.11.13]
  PRKCB (5579): protein kinase C beta [K02677, K19662; EC 2.7.11.13, 2.7.11.13]
  CACNA2D3 (55799): calcium voltage-gated channel auxiliary subunit alpha2delta 3 [K04860]
  PRKCG (5582): protein kinase C gamma [K02677, K19663; EC 2.7.11.13, 2.7.11.13]
  MAPK1 (5594): mitogen-activated protein kinase 1 [K04371; EC 2.7.11.24]
  MAPK3 (5595): mitogen-activated protein kinase 3 [K04371; EC 2.7.11.24]
  GNG12 (55970): G protein subunit gamma 12 [K04347]
  MAPK7 (5598): mitogen-activated protein kinase 7 [K04464; EC 2.7.11.24]
  MAPK8 (5599): mitogen-activated protein kinase 8 [K04440; EC 2.7.11.24]
  MAPK11 (5600): mitogen-activated protein kinase 11 [K04441; EC 2.7.11.24]
  MAPK9 (5601): mitogen-activated protein kinase 9 [K04440; EC 2.7.11.24]
  MAPK10 (5602): mitogen-activated protein kinase 10 [K04440; EC 2.7.11.24]
  MAPK13 (5603): mitogen-activated protein kinase 13 [K04441; EC 2.7.11.24]
  PDGFC (56034): platelet derived growth factor C [K05450]
  MAP2K1 (5604): mitogen-activated protein kinase kinase 1 [K04368; EC 2.7.12.2]
  MAP2K2 (5605): mitogen-activated protein kinase kinase 2 [K04369; EC 2.7.12.2]
  MAP2K3 (5606): mitogen-activated protein kinase kinase 3 [K04432; EC 2.7.12.2]
  MAP2K5 (5607): mitogen-activated protein kinase kinase 5 [K04463; EC 2.7.12.2]
  MAP2K6 (5608): mitogen-activated protein kinase kinase 6 [K04433; EC 2.7.12.2]
  MAP2K7 (5609): mitogen-activated protein kinase kinase 7 [K04431; EC 2.7.12.2]
  PSPN (5623): persephin [K25416]
  TAOK1 (57551): TAO kinase 1 [K04429; EC 2.7.11.1]
  PTPN7 (5778): protein tyrosine phosphatase non-receptor type 7 [K04458, K18019; EC 3.1.3.48, 3.1.3.48]
  PTPRR (5801): protein tyrosine phosphatase receptor type R [K04458; EC 3.1.3.48]
  MAP4K2 (5871): mitogen-activated protein kinase kinase kinase kinase 2 [K04414; EC 2.7.11.1]
  RAC1 (5879): Rac family small GTPase 1 [K04392]
  RAC2 (5880): Rac family small GTPase 2 [K07860]
  RAC3 (5881): Rac family small GTPase 3 [K07861]
  RAF1 (5894): Raf-1 proto-oncogene, serine/threonine kinase [K04366; EC 2.7.11.1]
  RAP1A (5906): RAP1A, member of RAS oncogene family [K04353]
  RAP1B (5908): RAP1B, member of RAS oncogene family [K07836]
  RASA1 (5921): RAS p21 protein activator 1 [K04352]
  RASA2 (5922): RAS p21 protein activator 2 [K08053]
  RASGRF1 (5923): Ras protein specific guanine nucleotide releasing factor 1 [K04349]
  RASGRF2 (5924): Ras protein specific guanine nucleotide releasing factor 2 [K12326]
  CACNG8 (59283): calcium voltage-gated channel auxiliary subunit gamma 8 [K04873]
  CACNG7 (59284): calcium voltage-gated channel auxiliary subunit gamma 7 [K04872]
  CACNG6 (59285): calcium voltage-gated channel auxiliary subunit gamma 6 [K04871]
  RELA (5970): RELA proto-oncogene, NF-kB subunit [K04735]
  RELB (5971): RELB proto-oncogene, NF-kB subunit [K09253]
  RET (5979): ret proto-oncogene [K05126; EC 2.7.10.1]
  RPS6KA1 (6195): ribosomal protein S6 kinase A1 [K04373; EC 2.7.11.1]
  RPS6KA2 (6196): ribosomal protein S6 kinase A2 [K04373; EC 2.7.11.1]
  RPS6KA3 (6197): ribosomal protein S6 kinase A3 [K04373; EC 2.7.11.1]
  RRAS (6237): RAS related [K07829]
  BDNF (627): brain derived neurotrophic factor [K04355]
  MAPK12 (6300): mitogen-activated protein kinase 12 [K04441; EC 2.7.11.24]
  MAP2K4 (6416): mitogen-activated protein kinase kinase 4 [K04430; EC 2.7.12.2]
  SOS1 (6654): SOS Ras/Rac guanine nucleotide exchange factor 1 [K03099]
  SOS2 (6655): SOS Ras/Rho guanine nucleotide exchange factor 2 [K03099]
  SRF (6722): serum response factor [K04378]
  BRAF (673): B-Raf proto-oncogene, serine/threonine kinase [K04365; EC 2.7.11.1]
  STK3 (6788): serine/threonine kinase 3 [K04412]
  STK4 (6789): serine/threonine kinase 4 [K04411]
  MAP3K7 (6885): mitogen-activated protein kinase kinase kinase 7 [K04427; EC 2.7.11.25]
  TEK (7010): TEK receptor tyrosine kinase [K05121; EC 2.7.10.1]
  TGFA (7039): transforming growth factor alpha [K08774]
  TGFB1 (7040): transforming growth factor beta 1 [K13375]
  TGFB2 (7042): transforming growth factor beta 2 [K13376]
  TGFB3 (7043): transforming growth factor beta 3 [K13377]
  TGFBR1 (7046): transforming growth factor beta receptor 1 [K04674; EC 2.7.11.30]
  TGFBR2 (7048): transforming growth factor beta receptor 2 [K04388; EC 2.7.11.30]
  TNF (7124): tumor necrosis factor [K03156]
  TNFRSF1A (7132): TNF receptor superfamily member 1A [K03158]
  TP53 (7157): tumor protein p53 [K04451]
  TRAF2 (7186): TNF receptor associated factor 2 [K03173; EC 2.3.2.27]
  TRAF6 (7189): TNF receptor associated factor 6 [K03175; EC 2.3.2.27]
  VEGFA (7422): vascular endothelial growth factor A [K05448]
  VEGFB (7423): vascular endothelial growth factor B [K16858]
  VEGFC (7424): vascular endothelial growth factor C [K05449]
  CACNA1A (773): calcium voltage-gated channel subunit alpha1 A [K04344]
  CACNA1B (774): calcium voltage-gated channel subunit alpha1 B [K04849]
  CACNA1C (775): calcium voltage-gated channel subunit alpha1 C [K04850]
  CACNA1D (776): calcium voltage-gated channel subunit alpha1 D [K04851]
  CACNA1E (777): calcium voltage-gated channel subunit alpha1 E [K04852]
  CACNA1F (778): calcium voltage-gated channel subunit alpha1 F [K04853]
  MAP3K12 (7786): mitogen-activated protein kinase kinase kinase 12 [K04423; EC 2.7.11.25]
  CACNA1S (779): calcium voltage-gated channel subunit alpha1 S [K04857]
  CACNA2D1 (781): calcium voltage-gated channel auxiliary subunit alpha2delta 1 [K04858]
  CACNB1 (782): calcium voltage-gated channel auxiliary subunit beta 1 [K04862]
  CACNB2 (783): calcium voltage-gated channel auxiliary subunit beta 2 [K04863]
  CACNB3 (784): calcium voltage-gated channel auxiliary subunit beta 3 [K04864]
  CACNB4 (785): calcium voltage-gated channel auxiliary subunit beta 4 [K04865]
  CACNG1 (786): calcium voltage-gated channel auxiliary subunit gamma 1 [K04866]
  MAPKAPK3 (7867): MAPK activated protein kinase 3 [K04444; EC 2.7.11.1]
  PDGFD (80310): platelet derived growth factor D [K05450]
  FGF23 (8074): fibroblast growth factor 23 [K04358, K22428]
  DUSP16 (80824): dual specificity phosphatase 16 [K04459; EC 3.1.3.16, 3.1.3.48]
  CASP3 (836): caspase 3 [K02187; EC 3.4.22.56]
  MAP3K21 (84451): mitogen-activated protein kinase kinase kinase 21 [K17534; EC 2.7.11.25]
  PTPN5 (84867): protein tyrosine phosphatase non-receptor type 5 [K04458, K18018; EC 3.1.3.48, 3.1.3.48]
  MAP4K3 (8491): mitogen-activated protein kinase kinase kinase kinase 3 [K04406; EC 2.7.11.1]
  IKBKG (8517): inhibitor of nuclear factor kappa B kinase regulatory subunit gamma [K07210]
  MAPKAPK5 (8550): MAPK activated protein kinase 5 [K04442; EC 2.7.11.1]
  MKNK1 (8569): MAPK interacting serine/threonine kinase 1 [K04372; EC 2.7.11.1]
  PLA2G4C (8605): phospholipase A2 group IVC [K16342; EC 3.1.1.4]
  LAMTOR3 (8649): late endosomal/lysosomal adaptor, MAPK and MTOR activator 3 [K04370]
  JMJD7-PLA2G4B (8681): JMJD7-PLA2G4B readthrough [K16342; EC 3.1.1.4]
  PEA15 (8682): proliferation and apoptosis adaptor protein 15 [K29115]
  TRADD (8717): TNFRSF1A associated via death domain [K03171]
  FGF18 (8817): fibroblast growth factor 18 [K04358]
  FGF17 (8822): fibroblast growth factor 17 [K04358]
  FGF16 (8823): fibroblast growth factor 16 [K04358]
  CACNA1I (8911): calcium voltage-gated channel subunit alpha1 I [K04856]
  CACNA1H (8912): calcium voltage-gated channel subunit alpha1 H [K04855]
  CACNA1G (8913): calcium voltage-gated channel subunit alpha1 G [K04854]
  RPS6KA4 (8986): ribosomal protein S6 kinase A4 [K16510; EC 2.7.11.1]
  MAP3K14 (9020): mitogen-activated protein kinase kinase kinase 14 [K04466; EC 2.7.11.25]
  ARTN (9048): artemin [K25415]
  MAP3K6 (9064): mitogen-activated protein kinase kinase kinase 6 [K04425; EC 2.7.11.25]
  MAP3K13 (9175): mitogen-activated protein kinase kinase kinase 13 [K04422; EC 2.7.11.25]
  RPS6KA5 (9252): ribosomal protein S6 kinase A5 [K04445; EC 2.7.11.1]
  CACNA2D2 (9254): calcium voltage-gated channel auxiliary subunit alpha2delta 2 [K04859]
  MAPKAPK2 (9261): MAPK activated protein kinase 2 [K04443; EC 2.7.11.1]
  CD14 (929): CD14 molecule [K04391]
  TAOK2 (9344): TAO kinase 2 [K04429; EC 2.7.11.1]
  CACNA2D4 (93589): calcium voltage-gated channel auxiliary subunit alpha2delta 4 [K04861]
  MAP4K4 (9448): mitogen-activated protein kinase kinase kinase kinase 4 [K04407; EC 2.7.11.1]
  MAPK8IP1 (9479): mitogen-activated protein kinase 8 interacting protein 1 [K04434]
  RAPGEF2 (9693): Rap guanine nucleotide exchange factor 2 [K08018]
  CDC25B (994): cell division cycle 25B [K05866; EC 3.1.3.48]
  FGF19 (9965): fibroblast growth factor 19 [K04358, K22603]
  CDC42 (998): cell division cycle 42 [K04393]

## Compounds on the reference map, across all species
Calcium cation; Diacylglycerol; Lipopolysaccharide; 3',5'-Cyclic AMP; D-myo-Inositol 1,4,5-trisphosphate

Name of this pathway: MAPK signaling pathway - Homo sapiens (human)
KEGG pathway hsa04010
Class: Environmental Information Processing > Signal transduction

The mitogen-activated protein kinase (MAPK) cascade is a highly conserved module that is involved in various cellular functions, including cell proliferation, differentiation and migration. Mammals express at least four distinctly regulated groups of MAPKs, extracellular signal-related kinases (ERK)-1/2, Jun amino-terminal kinases (JNK1/2/3), p38 proteins (p38alpha/beta/gamma/delta) and ERK5, that are activated by specific MAPKKs: MEK1/2 for ERK1/2, MKK3/6 for the p38, MKK4/7 (JNKK1/2) for the JNKs, and MEK5 for ERK5. Each MAPKK, however, can be activated by more than one MAPKKK, increasing the complexity and diversity of MAPK signalling. Presumably each MAPKKK confers responsiveness to distinct stimuli. For example, activation of ERK1/2 by growth factors depends on the MAPKKK c-Raf, but other MAPKKKs may activate ERK1/2 in response to pro-inflammatory stimuli.

## Network elements
  EGF-EGFR-RAS-ERK signaling pathway (N00001): EGF -> EGFR -> GRB2 -> SOS -> RAS -> RAF -> MEK -> ERK -> CCND1
  PDGF-PDGFR-RAS-ERK signaling pathway (N00015): PDGF -> PDGFR -> GRB2 -> SOS -> RAS -> RAF -> MEK -> ERK
  FGF-FGFR-RAS-ERK signaling pathway (N00019): FGF -> FGFR -> GRB2 -> SOS -> RAS -> RAF -> MEK -> ERK
  IL1-IL1R-p38 signaling pathway (N00186): IL1 -> IL1R -> MYD88 -> IRAK1/4 -> TRAF6 -> TAB1/2/3 -> TAK1 -> MKK3/6 -> MAPK14 -> MK2 -| TTP
  IL1-IL1R-JNK signaling pathway (N00188): IL1 -> IL1R -> MYD88 -> IRAK1/4 -> TRAF6 -> TAB1/2/3 -> TAK1 -> MKK4/7 -> JNK -> AP1
  KITLG-KIT-RAS-ERK signaling pathway (N00215): KITLG -> KIT -> GRB2 -> SOS -> RAS -> RAF -> MEK -> ERK
  HGF-MET-RAS-ERK signaling pathway (N00216): HGF -> MET -> GRB2 -> SOS -> RAS -> RAF -> MEK -> ERK
  FLT3LG-FLT3-RAS-ERK signaling pathway (N00217): FLT3LG -> FLT3 -> GRB2 -> SOS -> RAS -> RAF -> MEK -> ERK
  TGFA-EGFR-RAS-ERK signaling pathway (N00229): TGFA -> EGFR -> GRB2 -> SOS -> RAS -> RAF -> MEK -> ERK
  IGF-IGF1R-RAS-ERK signaling pathway (N00233): IGF -> IGF1R -> GRB2 -> SOS -> RAS -> RAF -> MEK -> ERK
  EREG-EGFR-RAS-ERK signaling pathway (N00277): EREG -> EGFR -> GRB2 -> SOS -> RAS -> RAF -> MEK -> ERK
  AREG-EGFR-RAS-ERK signaling pathway (N00279): AREG -> EGFR -> GRB2 -> SOS -> RAS -> RAF -> MEK -> ERK
  EGF-EGFR-RAS-JNK signaling pathway (N00542): EGF -> EGFR -> GRB2 -> SOS -> RAS -> MEKK1 -> MKK4 -> JNK
  RAC/CDC42-PAK-ERK signaling pathway (N01119): (RAC1,CDC42) -> PAK1 -> RAF -> MEK -> ERK
  GF-RTK-RAS-ERK signaling pathway (N01592): GF -> RTK -> GRB2 -> SOS -> RAS -> RAF -> MEK -> ERK
  Regulation of GF-RTK-RAS-ERK signaling, PTP (N01593): (PTP,MKP) -| (ERK,JNK,MAPK14)
  MLK-JNK signaling pathway (N01594): MLK -> MKK4/7 -> JNK
  Regulation of GF-RTK-RAS-ERK signaling, SPRED and NF1 (N01597): (SPRED+NF1) -| RAS
  Regulation of GF-RTK-RAS-ERK signaling, RasGAP (N01600): RasGAP -| RAS
  ERK-RSK signaling (N01601): ERK -> RSK
  ERK-MYC signaling pathway (N01602): ERK -> (MAX+MYC)

## Diseases
  Short-rib thoracic dysplasia (H02157)

## Drugs
  Tacrolimus (USP/INN); Cyclosporine (USP); Gabapentin (JAN/USP/INN); Methsuximide (USP); Paramethadione (INN); Zonisamide (JP19/USP/INN); Ethosuximide (JP19/USP/INN); Verapamil hydrochloride (JP19/USP); Bepridil hydrochloride (USAN); Etanercept (USAN/INN); Imatinib mesylate (USAN); Gefitinib (JP19/USAN/INN); Verapamil (USAN/INN); Dronedarone (INN); Adalimumab (USAN/INN); Infliximab (USAN/INN); Penfluridol (USAN/INN); Pregabalin (JP19/USAN/INN); Aprinocarsen sodium (USAN); Becaplermin (USAN/INN); Axitinib (JAN/USAN); Canertinib dihydrochloride (USAN); Certolizumab pegol (USAN/INN); Cetuximab (USAN/INN); Dasatinib (JAN/INN); Doramapimod (USAN/INN); Dronedarone hydrochloride (USP); Erlotinib hydrochloride (JAN/USAN); Lapatinib ditosylate (USAN); Golimumab (USAN/INN); Lestaurtinib (USAN/INN); Masoprocol (USAN/INN); Mibefradil dihydrochloride (USAN); Midostaurin (JAN/USAN/INN); Nerelimomab (USAN/INN); Onercept (USAN/INN); Panitumumab (USAN/INN); Pazopanib hydrochloride (JAN/USAN); Pegsunercept (USAN); Pelitinib (USAN/INN); Pimecrolimus (JAN/USAN/INN); Tandutinib (USAN/INN); Tiapamil hydrochloride (USAN); Sorafenib tosylate (USAN); Vatalanib (USAN/INN); Sunitinib malate (JAN/USAN); Vandetanib (JAN/USAN/INN); Nilotinib hydrochloride hydrate (JAN); Dasatinib (USAN); Rilonacept (USAN/INN); Motesanib (USAN); Afelimomab (INN); Bepridil (INN); Erlotinib (INN); Imatinib (INN); Lapatinib (INN); Mibefradil (INN); Tozasertib (USAN); Tozasertib lactate (USAN); Toceranib (USAN); Sorafenib (USAN/INN); Toceranib phosphate (USAN); Sunitinib (INN); Tacrolimus (INN); Brivanib alaninate (JAN/USAN/INN); Cediranib (USAN/INN); Cediranib maleate (JAN/USAN); Dovitinib lactate (USAN); Motesanib diphosphate (USAN); Nilotinib (USAN/INN); Omacetaxine mepesuccinate (USAN); Pamapimod (INN/USAN); Voclosporin (JAN/USAN/INN); Canakinumab (USAN/INN); Talmapimod (USAN/INN); Gabapentin enacarbil (JAN/USAN/INN); Brivanib (USAN); Dilmapimod (USAN/INN); Dilmapimod tosylate (USAN); Fresolimumab (USAN/INN); Linifanib (USAN/INN); Rindopepimut (USAN); Selumetinib (USAN/INN); Tivozanib (USAN/INN); Afatinib (USAN/INN); Afatinib dimaleate (USAN); Fulranumab (USAN/INN); Gevokizumab (USAN/INN); Lenvatinib (USAN/INN); Lenvatinib mesylate (USAN); Olaratumab (USAN/INN); Ozoralizumab (USAN); Vemurafenib (JAN/USAN/INN); Necitumumab (USAN/INN); Selumetinib sulfate (JAN/USAN); Zalutumumab (USAN/INN); Cabozantinib (USAN); Dabrafenib (USAN); Cabozantinib s-malate (USAN); Crenolanib (USAN); Crenolanib besylate (USAN); Dabrafenib mesylate (USAN); Regorafenib hydrate (JAN); Regorafenib (USAN/INN); Trametinib (USAN); Trametinib dimethyl sulfoxide (JAN/USAN); Tivozanib hydrochloride (USAN); Golvatinib (USAN); Masitinib (INN); Nintedanib esylate (USAN); Cobimetinib (USAN/INN); Pimasertib (USAN/INN); Golvatinib tartrate (USAN); Nintedanib (USAN/INN); Pimasertib hydrochloride (USAN); Binimetinib (JAN/USAN/INN); Cobimetinib fumarate (USAN); Osimertinib mesylate (USAN); Mirogabalin besylate (USAN); Rociletinib (USAN/INN); Olmutinib (USAN/INN); Burosumab (USAN/INN); Istiratumab (USAN/INN); Naquotinib (USAN/INN); Neflamapimod (USAN/INN); Ruclosporin (USAN/INN); Selonsertib (JAN/USAN/INN); Plitidepsin (INN); Ulixertinib (INN); Encorafenib (JAN/USAN/INN); Olmutinib hydrochloride (USAN); Glesatinib (USAN/INN); Savolitinib (JAN/USAN/INN); Sitravatinib (USAN/INN); Tucatinib (USAN/INN); Mirogabalin (USAN/INN); Flortaucipir F 18 (USAN); Vanucizumab (USAN/INN); Pexidartinib (USAN/INN); Pexidartinib hydrochloride (JAN/USAN); Avapritinib (USAN/INN); Ravoxertinib (USAN/INN); Rivoceranib (USAN/INN); Rivoceranib mesylate (USAN); Gosuranemab (USAN); Edicotinib (USAN); Edicotinib hydrochloride (USAN); Hydromethylthionine mesylate (USAN); Lifirafenib (USAN/INN); Lifirafenib maleate (USAN); Hydromethylthionine (USAN/INN); Nazartinib (USAN/INN); Nazartinib mesylate (USAN); Tomivosertib (USAN/INN); Tomivosertib hydrochloride (USAN); Pegcantratinib (USAN/INN); Zagotenemab (USAN); Razuprotafib (USAN); Sitravatinib malate (USAN); Infigratinib (USAN/INN); Infigratinib phosphate (USAN); Mirdametinib (USAN); Semorinemab (USAN/INN); Opinercept (INN); Futibatinib (JAN/USAN/INN); Duligotuzumab (USAN); Lucitanib (USAN/INN); Merestinib (USAN/INN); Tesevatinib (USAN/INN); Tesevatinib tosylate (USAN); Cetuximab sarotalocan (USAN/INN); Cetuximab sarotalocan sodium (genetical recombination) (JAN); Tilavonemab (USAN/INN); Serclutamab (USAN/INN); Serclutamab talirine (USAN/INN); Surufatinib (USAN/INN); Amivantamab (USAN/INN); Zansecimab (USAN); Mobocertinib succinate (JAN); Fruquintinib (JAN/USAN); Lazertinib (USAN/INN); Mobocertinib (USAN/INN); Temuterkib (USAN); Temuterkib mesylate (USAN); Suvecaltamide (USAN); Suvecaltamide hydrocloride (USAN); Patritumab deruxtecan (USAN/INN); Patritumab (USAN/INN); Bepranemab (USAN/INN); Poziotinib (USAN/INN); Poziotinib hydrochloride (USAN); Zunsemetinib (USAN); Vimseltinib (USAN/INN); Lazertinib mesylate (USAN); Aumolertinib (USAN/INN); Aumolertinib mesylate (USAN); Terevalefim (USAN/INN); Tovorafenib (JAN/USAN/INN); Fepixnebart (USAN); Vilamakitug (USAN); Fosgonimeton (USAN/INN); Fosgonimeton sodium (USAN); Barzolvolimab (USAN/INN); Emavusertib (USAN/INN); Emavusertib hydrochloride (USAN); Tucatinib ethanolate (JAN); Elenestinib (USAN); Lirafugratinib (USAN); Lirafugratinib hydrochloride (USAN); Tuxobertinib (USAN/INN); Zapnometinib (USAN/INN); Tuspetinib (USAN/INN); Sunvozertinib (USAN/INN); Avutometinib (USAN/INN); Catequentinib (USAN/INN); Emavusertib mesylate (USAN); Emavusertib maleate (USAN); Avutometinib potassium (USAN); Catequentinib hydrochloride (USAN); Emavusertib phosphate (USAN); emavusertib tosylate (USAN); Briquilimab (USAN/INN); Tinengotinib (USAN/INN); Gamcemetinib (USAN); Bezuclastinib (USAN/INN); Sozinibercept (USAN/INN); Posdinemab (USAN/INN); Zanzalintinib (USAN/INN); Zanzalintinib fumarate (USAN); Tigozertinib (USAN); Ficerafusp alfa (USAN); Bafisontamab (USAN/INN); Ulixacaltamide (USAN/INN); Ulixacaltamide hydrochloride (USAN); Naporafenib (USAN/INN); Etalanetug (USAN); Lunlekitug (USAN); Nilotinib laurylsulfate (USAN); Pebezertinib (USAN); Beroterkib (USAN); Apinocaltamide (USAN/INN); Tizaterkib (USAN/INN); Tizaterkib adipate (USAN); Bezisterim (USAN/INN); Pimicotinib (USAN/INN); Pimicotinib hydrochloride (USAN); Claturafenib (USAN); Firmonertinib (USAN/INN); Firmonertinib mesylate (USAN); Nedometinib (USAN/INN); Migaldendranib (USAN/INN); Zipalertinib (JAN/USAN/INN); Tilatamig (USAN/INN); Tilatamig samrotecan (USAN/INN); Polfurmetinib (USAN); Sevabertinib (USAN); Sevabertinib hydrate (JAN); Flezurafenib (USAN/INN); Pamvatamig (USAN/INN); Vimseltinib dihydrate; Mosperafenib (USAN/INN); Plixorafenib (USAN/INN); Turigrobart (USAN); Amivantamab (genetical recombination) and vorhyaluronidase alfa (genetical recombination); Mifanertinib (INN); Tunlametinib (INN); Cabozantinib laurylsulfate (USAN); Silevertinib (USAN/INN); Nilotinib butanedisulfonate (USAN); Atebimetinib (USAN/INN)

## Related pathways
  Calcium signaling pathway; Phosphatidylinositol signaling system; Cell cycle; p53 signaling pathway; Apoptosis; Wnt signaling pathway; TNF signaling pathway

## References
  Chen Z et al. MAP kinases. Chem Rev 101:2449-76 (2001) doi:10.1021/cr000241p
  Tanoue T and Nishida E. Docking interactions in the mitogen-activated protein kinase cascades. Pharmacol Ther 93:193-202 (2002) doi:10.1016/S0163-7258(02)00188-2
  Dent P et al. MAPK pathways in radiation responses. Oncogene 22:5885-96 (2003) doi:10.1038/sj.onc.1206701
  Huang EJ and Reichardt LF. Trk receptors: roles in neuronal signal transduction. Annu Rev Biochem 72:609-42 (2003) doi:10.1146/annurev.biochem.72.121801.161629
  Harper SJ and LoGrasso P. Signalling for survival and death in neurones: the role of stress-activated kinases, JNK and p38. Cell Signal 13:299-310 (2001) doi:10.1016/S0898-6568(01)00148-6
  Takeda K and Ichijo H. Neuronal p38 MAPK signalling: an emerging regulator of cell fate and function in the nervous system. Genes Cells 7:1099-111 (2002) doi:10.1046/j.1365-2443.2002.00591.x
  Yang SH et al. Transcriptional regulation by the MAP kinase signaling cascades. Gene 320:3-21 (2003) doi:10.1016/S0378-1119(03)00816-3
  Zhu X et al. The role of mitogen-activated protein kinase pathways in Alzheimer's disease. Neurosignals 11:270-81 (2002) doi:10.1159/000067426
  Cho H et al. Silica induces nuclear factor-kappaB activation through TAK1 and NIK in Rat2 cell line. Toxicol Lett 143:323-30 (2003) doi:10.1016/S0378-4274(03)00193-0
  Lemmon MA and Schlessinger J. Cell signaling by receptor tyrosine kinases. Cell 141:1117-34 (2010) doi:10.1016/j.cell.2010.06.011
  Skaper SD. The neurotrophin family of neurotrophic factors: an overview. Methods Mol Biol 846:1-12 (2012) doi:10.1007/978-1-61779-536-7_1
  Chu WM. Tumor necrosis factor. Cancer Lett 328:222-5 (2013) doi:10.1016/j.canlet.2012.10.014
  Newton K and Dixit VM. Signaling in innate immunity and inflammation. Cold Spring Harb Perspect Biol 4:a006049 (2012) doi:10.1101/cshperspect.a006049
  Gaestel M et al. Targeting innate immunity protein kinase signalling in inflammation. Nat Rev Drug Discov 8:480-99 (2009) doi:10.1038/nrd2829
  Ajibade AA et al. Cell type-specific function of TAK1 in innate immune signaling. Trends Immunol 34:307-16 (2013) doi:10.1016/j.it.2013.03.007
  Turner MD et al. Cytokines and chemokines: At the crossroads of cell signalling and inflammatory disease. Biochim Biophys Acta 1843:2563-2582 (2014) doi:10.1016/j.bbamcr.2014.05.014
